MNXR165805: protein-glutamine glutaminase

Reaction: L-glutaminyl-[protein] + H2O = L-glutamyl-[protein] + NH4(+)
Not balanced or not checked.
EC numbers: 3.5.1.44 (protein-glutamine glutaminase)

The same reaction in each source database:
- Rhea 16441: L-glutaminyl-[protein] + H2O = L-glutamyl-[protein] + NH4(+)
